C1D (Homo sapiens): relations recorded in Comparative Toxicogenomics Database

C1D is affected by Gold [PMID 25523186]; antimycin A [PMID 33512557]; benzo[a]pyrene [PMID 27901495]; bilirubin IXalpha [PMID 20196124]; bisphenol A [PMID 29275510]; cadmium atom [PMID 24376830]; cisplatin [PMID 21858171]; fulvestrant [PMID 31601247]; ozone [PMID 35430440]; perfluorooctane-1-sulfonic acid [PMID 25812627]; perfluorooctanoic acid [PMID 25812627]; piroxicam [PMID 21858171]; tebufenpyrad [PMID 33512557]; thifluzamide [PMID 33512557].